Moderate heat stress induces nerve growth factor (NGF) signaling including downstream activation of AKT and ERK as well as cyclic AMP responsive element-binding protein 1 (CREB1) transactivation
Heat Stress and Thermal Ablation Induce Local Expression of Nerve Growth Factor Inducible (VGF) in Hepatocytes and Hepatocellular Carcinoma: Preclinical and Clinical Studies. Scott M. Thompson, et al. Gene Expr. 2018;19(1):37-47. PMC6290322, F4

Moderate heat stress induces nerve growth factor (NGF) signaling including downstream activation of AKT and ERK as well as cyclic AMP responsive element-binding protein 1 (CREB1) transactivation. The protein interaction network was generated from the Ingenuity Pathway Analysis (IPA; Qiagen Inc., https://www.qiagenbioinformatics.com/products/ingenuity-pathway-analysis). IPA of quantitative phosphoproteomic data identifies activation of numerous NGF pathway signaling proteins (green, increased phosphorylation; red, decreased phosphorylation; gray, neutral; yellow, both increases and decreases).

Text mining of the figure suggests these Homo sapiens genes: NGF, CRK, CDC42, RHOA, TRA, BAX, ELK1, RHOG, UNK
